# RPL26L1
Organism: Homo sapiens
Identifier: Q9UNX3
Protein name: Ribosomal protein uL24-like

Regulation collected from pathway and interaction resources:
1. AR (Androgen receptor) regulates transcription of RPL26L1 [HTRIdb; PMID 20610535]

Intercellular roles and location: ecm, intracellular